MNXR108517: 2-methyleneglutarate carboxy-methylenemethylmutase

Reaction: 2-methyleneglutarate = (R)-3-methylitaconate
Mass and charge balanced.
Compounds:
- 2-methyleneglutarate (MNXM1796; chebi:58056), C6H6O4, charge -2, SMILES C=C(CCC(=O)[O-])C(=O)[O-]
- (R)-3-methylitaconate (MNXM1885; metacycM:2CH2-3CH3-SUCC), C6H6O4, charge -2, SMILES C=C(C(=O)[O-])[C@@H](C)C(=O)[O-]
EC numbers: 5.4.99.4 (2-methyleneglutarate mutase)

The same reaction in each source database:
- KEGG R03908 (2-methyleneglutarate carboxy-methylenemethylmutase): 2-Methyleneglutarate <=> Methylitaconate
- MetaCyc 2-METHYLENEGLUTARATE-MUTASE-RXN: 2-methyleneglutarate => (R)-3-methylitaconate
- Rhea 13793: 2-methyleneglutarate = 2-methylene-3-methylsuccinate
- ModelSEED rxn02756 (2-methyleneglutarate carboxy-methylenemethylmutase; 2-methyleneglutarate mutase; R03908; alpha-methyleneglutarate mutase): 2-Methyleneglutarate = Methylitaconate
